MNXR175037: xenobiotic-transporting ATPase

Reaction: H(+) (MNXM1) [side 1] + ADP (MNXM40333) [side 1] + 5,10-dihydrophenazine-1,6-dicarboxylate (MNXM9385) [side 2] + phosphate (MNXM9) [side 1] = ATP (MNXM3) [side 1] + 5,10-dihydrophenazine-1,6-dicarboxylate (MNXM9385) [side 1] + H2O (WATER) [side 1]
Mass and charge balanced. Transport between compartments.
Compounds:
- H(+) (MNXM1; mnx:PROTON), H, charge 1, SMILES [H+]
- ADP (MNXM40333; chebi:456216), C10H12N5O10P2, charge -3, SMILES NC1=NC=NC2=C1N=CN2[C@@H]1O[C@H](COP(=O)([O-])OP(=O)([O-])[O-])[C@@H](O)[C@H]1O
- 5,10-dihydrophenazine-1,6-dicarboxylate (MNXM9385; chebi:131979), C14H8N2O4, charge -2, SMILES O=C([O-])C1=CC=CC2=C1NC1=CC=CC(C(=O)[O-])=C1N2
- phosphate (MNXM9; chebi:43474), HO4P, charge -2, SMILES [H]OP(=O)([O-])[O-]
- ATP (MNXM3; chebi:30616), C10H12N5O13P3, charge -4, SMILES NC1=NC=NC2=C1N=CN2[C@@H]1O[C@H](COP(=O)([O-])OP(=O)([O-])OP(=O)([O-])[O-])[C@@H](O)[C@H]1O
- H2O (WATER; mnx:WATER), H2O, charge 0, SMILES [H]O[H]
EC numbers: 3.6.3.44 (Transferred entry: 7.6.2.2)

The same reaction in each source database:
- ModelSEED rxn18734 (xenobiotic-transporting ATPase; 3.6.3.44-RXN.ce.metaexp.CPD-12988_CPD-12988; ATP phosphohydrolase (steroid-exporting); ATP phosphohydrolase (xenobiotic-exporting); MDR protein; P-glycoprotein; PDR protein; multidrug-resistance protein; pleiotropic-drug-resistance protein; steroid-transporting ATPase): H2O [inside] + ATP [inside] + (1R)-1,2,10,10a-tetrahydrophenazine-1-carboxylate [inside] = ADP [inside] + Phosphate [inside] + H+ [inside] + (1R)-1,2,10,10a-tetrahydrophenazine-1-carboxylate [outside]
